Transport systems of one family in the Transporter Classification Database ().

DNA/protein translocase of phage Salmonella phage P22 consisting of gp7, gp20, gp16 and gp26 (Perez et al., 2009). A homologue of gp20 in the phage Sf6 of S. flexneri, gp12, forms a decameric constricted channel though the outer member of the bacterium (Zhao et al. 2016). The other two recognized constituents of the Sf6 phage injectisome are gp11 (like gp7 of phage P22) and gp13 (like gp16 of phage P22).
  Example: DNA/protein translocase of phage P22 gp7 (Q01074) DNA transfer protein of the injectisome gp16 (Q01146) DNA/protein translocase of the injectisome gp20 (Q01076) Lytic transglycosylase of the injectisome gp26 (Q35837) Tail Needle protein [Phage (Virus)]
  Substrates: deoxyribonucleic acid
  Proteins: 7 (Q01074) - Internal virion protein gp7 - Salmonella phage P22 (Bacteriophage P22); 20 (Q01076) - Internal virion protein gp20 - Salmonella phage P22 (Bacteriophage P22); 16 (Q01146) - Internal virion protein gp16 - Salmonella phage P22 (Bacteriophage P22); 26 (P35837) - Tail needle protein gp26 - Salmonella phage P22 (Bacteriophage P22) - Cell outer membrane
  Structures: 2POH, 3C9I, 4LIN, 4ZKP, 4ZKU, 4ZXQ
  PMIDs: 1522065, 11053393, 12562822, 8464750, 1853558, 1585633, 8341611, 16730179, 18059287

Injectisome of enterbacteriia phage IME_EC2 with three comoponents.
  Example: Injectisome of enterbacteriia phage IME_EC2 with three comoponents 1, 220 aas, AGZ17820 2, 280 aas, AGZ17819 3, 161 aas, AGZ17818
  Proteins: AGZ17820 - AGZ17820.1 DNA transfer protein - Enterobacteria phage IME_EC2; AGZ17819 - AGZ17819.1 prophage DNA injection protein - Enterobacteria phage IME_EC2; AGZ17818 - AGZ17818.1 prophage DNA injection protein - Enterobacteria phage IME_EC2

Together, these records describe The Phage P22 Injectisome (P22 Injectisome) Family (TC 1.K.4).